Text mining of the figure suggests these Homo sapiens genes: PLCB2, TRPM5, CALHM1, STAT3

Caption: Leptin and endocannabinoids reciprocally regulate sweet taste signaling. The receptors for leptin and endocannabinoids are expressed in STR-expressing cells. Leptin signaling through the Ob-Rb receptor activates the PI3K–AKT signaling pathway in sweet taste cells to activate the KATP channel, thereby reducing the sensitivity of STR-expressing cells. Endocannabinoids signal through the CB1 receptor that is also expressed in these cells, to inhibit adenylyl cyclase, causing cAMP depletion and disinhibition of STR signaling. The action of these and other hormones regulates sweet taste signaling and behavioral responses to sweet tastants.
Paper: Sweet Taste Signaling: The Core Pathways and Regulatory Mechanisms. Sunil Kumar Sukumaran, et al. Int J Mol Sci. 2022 Aug;23(15):8225. PMC9329783, F3
Pathway figure: Sweet Taste Signaling: The Core Pathways and Regulatory Mechanisms
